phosphatidylinositol phospholipase C, epsilon
KEGG ortholog K05860
Symbol: PLCE
EC: 3.1.4.11

Reactions catalysed:
  1-Phosphatidyl-D-myo-inositol + H2O <=> Inositol 1-phosphate + 1,2-Diacyl-sn-glycerol (R03332)
  1-Phosphatidyl-D-myo-inositol 4,5-bisphosphate + H2O <=> D-myo-Inositol 1,4,5-trisphosphate + 1,2-Diacyl-sn-glycerol (R03435)
  1-Phosphatidyl-1D-myo-inositol 4-phosphate + H2O <=> 1D-myo-Inositol 1,4-bisphosphate + 1,2-Diacyl-sn-glycerol (R10952)

Pathways:
  Inositol phosphate metabolism (map00562)
  Metabolic pathways (map01100)
  Ras signaling pathway (map04014)
  Rap1 signaling pathway (map04015)
  Calcium signaling pathway (map04020)
  cAMP signaling pathway (map04024)
  Phosphatidylinositol signaling system (map04070)
  Thyroid hormone signaling pathway (map04919)
  AGE-RAGE signaling pathway in diabetic complications (map04933)
  Shigellosis (map05131)
  Proteoglycans in cancer (map05205)

Modules:
  Inositol phosphate metabolism, PI=> PIP2 => Ins(1,4,5)P3 => Ins(1,3,4,5)P4 (M00130)

Diseases:
  Nephrotic syndrome (H01657)

Functional classification:
  KEGG Orthology (KO) > Brite Hierarchies > Protein families: genetic information processing > Membrane trafficking
  Enzymes > 3. Hydrolases > 3.1  Acting on ester bonds > 3.1.4  Phosphoric-diester hydrolases > 3.1.4.11  phosphoinositide phospholipase C
  Membrane trafficking > Exocytosis > Calcium ion-dependent exocytosis > Phospholipases
  Membrane trafficking > Endocytosis > Macropinocytosis > Phospholipase C

Genes in model organisms:
  Homo sapiens (human): PLCE1
  Mus musculus (house mouse): Plce1
  Caenorhabditis elegans (nematode): plc-1
  Rattus norvegicus (rat): Plce1
  Danio rerio (zebrafish): plce1

Cross-references:
  GO: 0004435

References:
  Song C et al. Regulation of a novel human phospholipase C, PLCepsilon, through membrane targeting by Ras. J Biol Chem 276:2752-7 (2001) doi:10.1074/jbc.M008324200
  Suh PG et al. Multiple roles of phosphoinositide-specific phospholipase C isozymes. BMB Rep 41:415-34 (2008) doi:10.5483/bmbrep.2008.41.6.415
